# SLC17A6+GLS2
Organism: Homo sapiens

Receptors in cell-cell communication lists:
- GRIA1 (Glutamate receptor 1): listed by CellChatDB v2; Glutamate signalling; non-protein signaling; PMID 24155668, 14612154
- GRIA2 (Glutamate receptor 2): listed by CellChatDB v2; Glutamate signalling; non-protein signaling; PMID 24155668, 14612154
- GRIA3 (Glutamate receptor 3): listed by CellChatDB v2; Glutamate signalling; non-protein signaling; PMID 24155668, 14612154
- GRIA4 (Glutamate receptor 4): listed by CellChatDB v2; Glutamate signalling; non-protein signaling; PMID 24155668, 14612154
- GRIK1 (Glutamate receptor ionotropic, kainate 1): listed by CellChatDB v2; Glutamate signalling; non-protein signaling; PMID 24155668, 14612154
- GRIK1+GRIK4: listed by CellChatDB v2; Glutamate signalling; non-protein signaling; PMID 24155668, 31776169, 32594024
- GRIK1+GRIK5: listed by CellChatDB v2; Glutamate signalling; non-protein signaling; PMID 24155668, 31776169, 32594024
- GRIK2 (Glutamate receptor ionotropic, kainate 2): listed by CellChatDB v2; Glutamate signalling; non-protein signaling; PMID 24155668, 14612154
- GRIK2+GRIK4: listed by CellChatDB v2; Glutamate signalling; non-protein signaling; PMID 24155668, 31776169, 32594024
- GRIK2+GRIK5: listed by CellChatDB v2; Glutamate signalling; non-protein signaling; PMID 24155668, 31776169, 32594024
- GRIK3 (Glutamate receptor ionotropic, kainate 3): listed by CellChatDB v2; Glutamate signalling; non-protein signaling; PMID 24155668, 14612154
- GRIK3+GRIK4: listed by CellChatDB v2; Glutamate signalling; non-protein signaling; PMID 24155668, 31776169, 32594024
- GRIK3+GRIK5: listed by CellChatDB v2; Glutamate signalling; non-protein signaling; PMID 24155668, 31776169, 32594024
- GRIN1+GRIN2A: listed by CellChatDB v2; Glutamate signalling; non-protein signaling; PMID 24155668, 31776169, 32594024
- GRIN1+GRIN2B: listed by CellChatDB v2; Glutamate signalling; non-protein signaling; PMID 24155668, 31776169, 32594024
- GRIN1+GRIN2C: listed by CellChatDB v2; Glutamate signalling; non-protein signaling; PMID 24155668, 31776169, 32594024
- GRIN1+GRIN2D: listed by CellChatDB v2; Glutamate signalling; non-protein signaling; PMID 24155668, 31776169, 32594024
- GRM1 (Metabotropic glutamate receptor 1): listed by CellChatDB v2; Glutamate signalling; non-protein signaling; PMID 24155668, 14612154
- GRM2 (Metabotropic glutamate receptor 2): listed by CellChatDB v2; Glutamate signalling; non-protein signaling; PMID 24155668, 14612154
- GRM3 (Metabotropic glutamate receptor 3): listed by CellChatDB v2; Glutamate signalling; non-protein signaling; PMID 24155668, 14612154
- GRM4 (Metabotropic glutamate receptor 4): listed by CellChatDB v2; Glutamate signalling; non-protein signaling; PMID 24155668, 14612154
- GRM5 (Metabotropic glutamate receptor 5): listed by CellChatDB v2; Glutamate signalling; non-protein signaling; PMID 24155668, 14612154
- GRM6 (Metabotropic glutamate receptor 6): listed by CellChatDB v2; Glutamate signalling; non-protein signaling; PMID 24155668, 14612154
- GRM7 (Metabotropic glutamate receptor 7): listed by CellChatDB v2; Glutamate signalling; non-protein signaling; PMID 24155668, 14612154
- GRM8 (Metabotropic glutamate receptor 8): listed by CellChatDB v2; Glutamate signalling; non-protein signaling; PMID 24155668, 14612154